Drug: Naftazone (INN)
KEGG drug D08243
Also called: Mediaven (TN)

Properties
  Formula: C11H9N3O2
  Exact mass: 215.0695
  Mol weight: 215.21

Efficacy
  Hemostatic

Classification
  Anatomical Therapeutic Chemical (ATC) classification > C CARDIOVASCULAR SYSTEM > C05 VASOPROTECTIVES > C05C CAPILLARY STABILIZING AGENTS > C05CX Other capillary stabilizing agents > C05CX02 Naftazone

Comment
  ATC code: C05CX02

Cross-references
  CAS: 15687-37-3
  PubChem: 96024931
  LigandBox: D08243
  J-GLOBAL: J9.659H
